# Protein GnsA (gnsA, b4517, UniProt P0AC92)

Organism: Escherichia coli K-12 MG1655
General function: identical protein binding
Specific function: Overexpression increases levels of unsaturated fatty acids and suppresses both the temperature-sensitive fabA6 mutation and cold-sensitive secG null mutation.

## Gene Ontology
Function: identical protein binding